# Module M24: gamma-aminobutyric acid catabolic process

Organism: Bacillus subtilis subsp. subtilis str. 168
Source: Abasy Atlas
Method: natural decomposition of the regulatory network into locally independent modules

Genes:
- gabD: succinate-semialdehyde dehydrogenase
- gabR: GntR family transcriptional regulator
- gabT: 4-aminobutyrate aminotransferase

Enriched processes: gamma-aminobutyric acid catabolic process (GO:0009450, q = 8.6e-05)
